A biosynthetic gene cluster
Organism: Streptomyces griseus (NCBI taxon 1911)
Biosynthetic class: PKS
Locus: KT345957.1
Annotation: completeness unknown, quality questionable.

Genes, in cluster order
- zinR1 (ANZ22990.1; 953 aa, + strand): ZinR1. predicted role: regulatory
- zinJ (ANZ22984.1; 133 aa, + strand): ZinJ
- zinB (ANZ22985.1; 5136 aa, + strand): ZinB. predicted role: biosynthetic; domain order PKS_Docking_Nterm - PKS_KS(Modular-KS) - PKS_AT - PKS_DH - PKS_KR - PKS_PP - PKS_KS(Modular-KS) - PKS_AT - PKS_KR - ACP - PKS_KS(Modular-KS) - PKS_AT - PKS_DH - PKS_KR - PKS_PP - PKS_Docking_Cterm
- zinC (ANZ22986.1; 2182 aa, + strand): ZinC. predicted role: biosynthetic; domain order PKS_KS(Modular-KS) - PKS_AT - PKS_DH - PKS_ER - PKS_KR - ACP - PKS_Docking_Cterm
- zinD (ANZ22987.1; 3188 aa, + strand): ZinD. predicted role: biosynthetic; domain order PKS_Docking_Nterm - PKS_KS(Modular-KS) - PKS_AT - PKS_KR - PKS_PP - PKS_KS(Modular-KS) - PKS_AT - PKS_KR - PKS_PP - PKS_Docking_Cterm
- zinE (ANZ22988.1; 1690 aa, + strand): ZinE. predicted role: biosynthetic; domain order PKS_Docking_Nterm - PKS_KS(Modular-KS) - PKS_AT - PKS_KR - PKS_PP - PKS_Docking_Cterm
- zinF (ANZ22989.1; 3734 aa, + strand): ZinF. predicted role: biosynthetic; domain order PKS_Docking_Nterm - PKS_KS(Modular-KS) - PKS_AT - PKS_KR - PKS_PP - PKS_KS(Modular-KS) - PKS_AT - PKS_DH - PKS_ER - PKS_KR - ACP - PKS_Docking_Cterm
- zinG (ANZ22991.1; 2411 aa, + strand): ZinG. predicted role: biosynthetic; domain order PKS_KS(Modular-KS) - PKS_AT - PKS_KR - PKS_PP - PKS_KS(Modular-KS)
- zinH (ANZ22996.1; 258 aa, + strand): ZinH. predicted role: biosynthetic, additional; domain order Thioesterase
- zinI (ANZ22992.1; 79 aa, + strand): ZinI
- zinT (ANZ22993.1; 722 aa, - strand): ZinT. predicted role: biosynthetic, additional
- zinR2 (ANZ22994.1; 237 aa, + strand): ZinR2. predicted role: regulatory
- zinA (ANZ22995.1; 3137 aa, + strand): ZinA. predicted role: biosynthetic; domain order PKS_KS(Hybrid-KS) - PKS_AT - PKS_PP - PKS_KS(Modular-KS) - PKS_AT - PKS_DH - PKS_ER - PKS_KR - PKS_PP - PKS_Docking_Cterm

References: PMID 30671322

This cluster makes griseochelin (MIBiG BGC0001828).

Compounds
- griseochelin: C33H60O7, 568.4339 Da; SMILES CCCC(C)\C=C(/C)C(O)C(C)\C=C\CCC(O)C(C)C(O)C(C)C(O)C(C)C1OC(CCC1C)C(C)C(O)=O; bioactivity: antibacterial, antiviral; database ids npatlas:NPA014465